Automatic matches of the figure's words to Homo sapiens gene names (unchecked): GSK3B, CTNNB1, SIRT3, LDHB

Caption: Mechanism model of PIK3CA E542K and E545K mutation-mediate regulation of proliferation and glucose metabolism via the β-catenin/SIRT3 in cervical cancer
Paper: The PIK3CA E542K and E545K mutations promote glycolysis and proliferation via induction of the β-catenin/SIRT3 signaling pathway in cervical cancer. Wei Jiang, et al. J Hematol Oncol. 2018;11:139. PMC6293652, F7
Pathway figure: Mechanism model of PIK3CA E542K and E545K mutation-mediate regulation of proliferation and glucose metabolism via the Beta-catenin/SIRT3 in cervical cancer
